# LONG_FE_UP

Organism: Arabidopsis thaliana
Source: PlantGSEA

Up-Genes affected in wild-type plants by –Fe.--Microarry analysis of wild-type and pye-1 mutants after 24 hours of exposure to +Fe or –Fe media. (Table S3 PubmedID:20675571)

Global population increases and climate change underscore the need for better comprehension of how plants acquire and process nutrients such as iron. Using cell type-specific transcriptional profiling, we identified a pericycle-specific iron deficiency response and a bHLH transcription factor, POPEYE (PYE), that may play an important role in this response. Functional analysis of PYE suggests that it positively regulates growth and development under iron-deficient conditions. Chromatin immunoprecipitation-on-chip analysis and transcriptional profiling reveal that PYE helps maintain iron homeostasis by regulating the expression of known iron homeostasis genes and other genes involved in transcription, development, and stress response. PYE interacts with PYE homologs, including IAA-Leu Resistant3 (ILR3), another bHLH transcription factor that is involved in metal ion homeostasis. Moreover, ILR3 interacts with a third protein, BRUTUS (BTS), a putative E3 ligase protein, with metal ion binding and DNA binding domains, which negatively regulates the response to iron deficiency. PYE and BTS expression is also tightly coregulated. We propose that interactions among PYE, PYE homologs, and BTS are important for maintaining iron homeostasis under low iron conditions

Genes (359):
AT4G24140, AT2G45590, VAB2, XTH31, CSLD5, AT4G23470, COPT2, NRS/ER, DTX35, AT5G05250, HMT-1, PHT3;1, PYE, NAC058, IRX14, WAT1, ADL6, HTB9, NAC075, AT5G55070, ADT1, ATCSLA09, LSU2, AT4G19370, IMS2,
AT2G28410, NRAMP4, AT3G26590, AT4G30490, AT1G27000, RBOHA, SIRANBP, AT1G76550, AT4G23740, SAM1, ENODL19, AT1G77280, KT1, GulLO5, AT1G51850, CYP83A1, GLP5, AT5G51590, AT2G30990, AT4G39820, AT1G80690, AT5G23830, MSR1, PLA2-ALPHA, PEPR1,
SUS1, PSF1, AT1G75730, HMGS, AT3G51330, AT2G42750, SPPL1, PME3, ABCG14, GH3.3, ALDH12A1, AT2G05830, PP2-A8, OASA1, TPR12, AT1G12850, AT2G26730, XYP2, AT3G48450, AT2G26690, SIP1, CESA5, PCNA1, ATLP-1, CYCA1;1,
AT5G35730, CSLA02, NIT3, AT1G28400, AT3G56360, NADK1, scpl35, MYB72, AT4G17215, CER10, RER1B, AT1G74790, AT1G51980, G6PD5, LACS3, AT5G44730, scpl29, AT5G53850, CYP735A2, CB5-B, PAO4, AT3G02630, AT2G19340, AAE7, UMAMIT22,
LAX3, NAI2, AT5G60280, PHB, AT3G11490, AT3G07320, BGLU42, AT4G20390, MIZ1, TPPB, PAL4, AT5G12970, AtCDC48B, MLO2, AT5G09480, GSTU23, ABCG37, SKS1, LSH9, RLP12, AT2G47200, BEN1, BAG7, DER1, NAS1,
DGK3, AT3G51670, MP, AT3G51540, LAC5, ACA11, UBC7, AT3G25290, AT3G12900, FLS3, WRKY17, KAS III, AT2G17500, LCR68, GH9C2, GSTU6, TOP1BETA, AAP4, AT5G57070, GONST4, BGAL3, AT3G01260, 4CL1, BAT5, ASP4,
MGE1, AT2G19410, AT5G03380, DFL1, AT3G61930, IRT1, CYP79B3, AT5G04170, AT3G02910, AT5G38830, TSO2, AT5G02580, AT5G01700, EXPA4, CESA2, AT5G62420, GSTL1, KEU, ABCB1, CINV1, HIPL2, PFK1, UGT72E1, MTPA2, AT1G47400,
TRM15, AT5G64030, GLX1, PIT1, ORG1, GGP1, PGSIP5, AT5G59480, AT5G18500, TFL1, AT3G59710, EXPB3, CYP708A1, MAM1, AT1G68810, AT2G26230, AT5G58510, AT3G01860, AT1G80280, ERMO2, AT3G19400, SEOR1, CSY3, BTS, AT3G24180,
RPL3B, GPAT4, RBOHD, OFP13, MAT3, CYP705A25, AT3G03610, RIP1, PAP7, AT5G05820, SMZ, GPT1, AT1G31130, ATPMEPCRB, AT1G04770, AT3G17770, AT5G07030, AT3G58060, GPDHC1, CIPK4, COBL6, AT1G45160, MEB2, AT5G12040, NKS1,
bHLH39, EXPA15, TBL36, WNK1, AT5G01460, AGP18, AT2G03200, DGR1, TTL3, AT5G51410, CYP705A8, AT1G21440, IRT2, KCS2, AT5G38030, AT4G24380, QS, CRK26, CDI, CCX4, CYP705A13, ABCG33, PAL2, AT1G18910, NAS4,
HMA3, AT4G23885, GA3OX2, AT3G06890, SWEET17, PPC1, AT3G61410, AT1G28680, AT5G42740, DWF4, SEC8, AT1G22550, AT1G05520, CKX4, CYP705A22, LAG1, GRF11, IRX15-L, AT5G11700, AT1G80360, AT2G43670, CYCB1;4, AT5G51630, FRO3, AT2G40070,
AT1G23330, SFH3, AT1G72180, AT4G28440, AT4G02940, MYB93, AT3G20370, AT1G24430, JAL33, GH9B8, AT5G55970, AT1G72700, LCV2, AT4G25320, MDAR1, SCPL51, CGLD27, MT2B, AT3G02360, MTK, AT5G53340, AT5G62130, AT3G07720, AT3G27200, RR12,
AT1G73120, BAS, AT5G49350, ECA2, BHLH101, GPAT5, SHM7, AT5G55180, GDU4, PDIL1-1, CYCD3;1, GPAT6, AT5G05960, SMT3, AT5G58300, UGT84A4, AT2G18090, NET3A, LAX2, PRAF1, AT3G02640, DA1, RPN10, AT1G26850, IPMI1,
AT1G56320, ALDH5F1, MLO1, AT5G19970, J2, CYP82C4, OPT3, BCAT4, ADAP, IPMI2, AT5G44550, AT3G22850, AT5G37690, AT5G66120, 4CL2, PSY1R, OASC, ATC, AT5G63410, ATP-PRT1, AGC2-1, MYB10, AT5G43100, JAR1, AT3G52900,
AT1G31730, SYTC, CLPP4, ROPGAP3, AT5G38820, IREG2, ZIF1, RCI2B, RUL1

Authors: Liming Lai and Xijin Ge
Collection: Literature
